Organism: Lacticaseibacillus rhamnosus (Lactobacillus rhamnosus)

Sub-pathway: GMP from XMP (L-Gln route)
Step 1 of 1: GMP synthase [glutamine-hydrolyzing], gene guaA, UniProt O85192, EC 6.3.5.2
  XMP + L-glutamine + ATP + H2O = GMP + L-glutamate + AMP + diphosphate + 2 H(+) [RHEA:11680]

Pathway: GMP biosynthesis (purine metabolism) in Lacticaseibacillus rhamnosus (Lactobacillus rhamnosus).
